Reactions and enzymes of one metabolic pathway
- CDP-paratose 2-epimerase (EC 5.1.3.10): CDP-alpha-D-paratose = CDP-alpha-D-tyvelose
   note: natural substrates
   ids: KEGG R04266; MetaCyc RXN-9160; BRENDA BR185
- CDP-paratose synthase (EC 1.1.1.342): CDP-alpha-D-paratose + NADP+ = CDP-4-dehydro-3,6-dideoxy-alpha-D-glucose + NADPH + H+
   note: natural substrates
   ids: KEGG R04265; MetaCyc RXN-9159; BRENDA BR50235
Gene names in square brackets are Swiss-Prot proteins with that EC number.

Pathway: CDP-tyvelose biosynthesis (MetaCyc pathway; reactions matched in BKMS-react)